4-oxy-6-(4-oxybezoyloxy)dauc-8,9-en
Homo sapiens, Comparative Toxicogenomics Database, MeSH C111068

4-oxy-6-(4-oxybezoyloxy)dauc-8,9-en results in increased expression of mRNA:
- BAX (PMID 33501774)

4-oxy-6-(4-oxybezoyloxy)dauc-8,9-en results in decreased expression of mRNA:
- BCL2 (PMID 33501774)

Effects on cell and tissue processes:
- 4-oxy-6-(4-oxybezoyloxy)dauc-8,9-en results in increased apoptotic process, in MCF-7 Cells (PMID 33501774)
- 4-oxy-6-(4-oxybezoyloxy)dauc-8,9-en results in decreased cellular metabolic process, in MCF-7 Cells (PMID 33501774)
- 4-oxy-6-(4-oxybezoyloxy)dauc-8,9-en results in decreased cellular metabolic process, in Fibroblasts, Cell Line (PMID 33501774)
